ocu-miR-326-5p
Oryctolagus cuniculus, miRTarBase

Content: experimentally tested microRNA to target interactions; genes are those of the organism named

Repressed targets with strong evidence (1):
- CD40 (CD40 molecule): Luciferase reporter assay, Western blotting, qRT-PCR (site CCCTTCTGCCCTGACGGA); PMID 37736740
